CLCN6 (Homo sapiens): relations recorded in HumanCyc
Pathway Commons derived these pairs by rule from the database's reactions. Any PMIDs belong to those reactions, and may not test the pair.

CLCN6 catalyses a step that follows the step catalysed by CFTR; CLCC1; CLCN1; CLCN2; CLCN7; CLCNKA; CLCNKB; CLIC1; GSTA3; GSTA4; GSTA5; GSTK1; GSTM1; GSTM2; GSTM3; GSTM5; GSTO1 [PMID 10783391]; GSTO2; GSTP1; MGST1; MGST2; SLC26A3; SLC44A1; SLC5A7; SLC6A1.
CLCN6 catalyses a step that follows the step catalysed by SLC6A11; SLC6A12; SLC6A13.
CLCN6 controls transport of the chemical chloride [PMID 10564087, 18063579, 20466723].